Pathway: Focal segmental glomerulosclerosis
Organism: Homo sapiens
SIGNOR pathway: SIGNOR-FSGS

Focal segmental glomerulosclerosis (FSGS) is a cause of nephrotic syndrome in children and adolescents, as well as a leading cause of kidney failure in adults.

Causal relations, from stimulus to outcome:
- REN (Renin) [extracellular] up-regulates the activity of AGT [extracellular] by cleavage.
  Evidence (PMID 16816138; Homo sapiens): Angiotensinogen, an _-glycoprotein, is released from the liver (152, 250, 444) and is cleaved in the circulation by the enzyme renin that is secreted from the juxtaglomerular apparatus of the kidney (245, 250, 540, 631) to form the decapeptide angiotensin (ANG) I
- AGT (Angiotensinogen) [extracellular] up-regulates AGTR1 [receptor] by binding.
  Evidence (PMID 16597412; Homo sapiens, prostate gland cancer cell): Endothelin-1 (et-1) and angiotensin ii (angii), two potent vasoactive peptides involved in the regulation of cardiovascular homeostasis, also induce mitogenic and pro-angiogenic responses in vitro and in vivo. Both peptides are produced by cleavage of inactive precursors by metalloproteases (endothelin-converting enzyme and angiotensin-converting enzyme, respectively) and activate two subtypes of membrane receptors (eta-r and etb-r for et-1, at1r and at2r for angii) that all belong to the superfamily of g-protein coupled receptors.
- AGT [extracellular] up-regulates the activity of AGTR1 [receptor] by binding.
  Evidence (PMID 17346243; Rattus norvegicus, vascular smooth muscle cell): AT(1) receptor (AngII type-1 receptor), a G-protein-coupled receptor, mediates most of the physiological and pathophysiological actions of AngII, and this receptor is predominantly expressed in cardiovascular cells, such as VSMCs (vascular smooth muscle cells)
- AGT [extracellular] up-regulates the activity of TRPC6 [receptor] (indirect).
  Evidence (PMID 24850910; Homo sapiens): We demonstrated that Ang II evokes concentration-dependent activation of podocyte TRPC6 channels
- PLAUR (Urokinase plasminogen activator surface receptor) [extracellular] up-regulates the activity of ITGB3 [receptor] by binding.
  Evidence (PMID 27383564; Homo sapiens): Recent evidence suggests that the activation of b3 integrin in podocytes mediates uPAR-induced cellular events leading to proteinuria
- ROS (stimulus) [extracellular] increases the expression of PAX2 [nuclear factor] (indirect).
  Evidence (PMID 16985513; Mus musculus): High glucose-induced Pax-2 gene expression is mediated, at least in part, via ROS generation and activation of the nuclear factor kappa B signaling pathway, but not via protein kinase C, p38 mitogen-activated protein kinase (MAPK), and p44/42 MAPK signaling.
- benazepril (chemical) down-regulates the activity of ACE [receptor] by chemical inhibition.
  Evidence (PMID 16407508; Homo sapiens): Angiotensin-converting-enzyme inhibitors provide renal protection in patients with mild-to-moderate renal insufficiency (serum creatinine level, 3.0 mg per deciliter or less). We assessed the efficacy and safety of benazepril in patients without diabetes who had advanced renal insufficiency.
- cyclosporin A (chemical) down-regulates Calcineurin (complex) by chemical inhibition.
  Evidence (PMID 15276472; Homo sapiens): Calcineurin catalytic activity is inhibited by the immunosuppressive drugs cyclosporine and fk506 through complexes with immunophilin proteins.
- PAXIP1 (PAX-interacting protein 1) up-regulates the activity of PAX2 [nuclear factor] by binding.
  Evidence (PMID 17925232; Homo sapiens, HEK-293 cell): PTIP promotes assembly of the ALR complex and H3K4 methylation at a PAX2-binding DNA element. Without PTIP, Pax2 binds to this element but does not assemble the ALR complex
  Evidence (PMID 10908331; Mus musculus, NIH-3T3 cell): PTIP, a novel BRCT domain-containing protein interacts with Pax2 and is associated with active chromatin. The degree of interaction with the Pax2 C-terminal polypeptides correlates with their transcription transactivation potential and we have therefore designated this factor PTIP for Pax transactivation-domain interacting protein.
- ACE (Angiotensin-converting enzyme) [receptor] up-regulates the activity of AGT [extracellular] by cleavage.
  Evidence (PMID 11076943; Homo sapiens): Angiotensin I-converting enzyme is a zinc metallopeptidase that plays an important role in blood pressure regulation by cleaving the inactive decapeptide angiotensin I to angiotensin II, a potent vasopressor octapeptide.
- ACE [receptor] destabilizes bradykinin (small molecule) by binding.
  Evidence (PMID 16219810; Homo sapiens): The angiotensin-converting enzyme (ACE) is a membrane-bound peptidyl dipeptidase known to act on a variety of peptide substrates in the extracellular space. Its most notable functions are the formation of angiotensin II and the degradation of bradykinin.
- AGTR1 (Type-1 angiotensin II receptor) [receptor] increases the expression of PAX2 [nuclear factor] by transcriptional regulation (indirect).
  Evidence (PMID 15569307; Mus musculus): Ang II up-regulated Pax-2 gene expression via AT2R in IRPTC (immortalized rat renal proximal tubular cells)
- AGTR1 [receptor] down-regulates the activity of NPHS1 (indirect).
  Evidence (PMID 21982880; Rattus norvegicus): Ang II-receiving rats displayed diminished phosphorylation of nephrin but enhanced glomerular/podocyte injury and proteinuria when compared to control rats. These findings indicate that Ang II induces nephrin dephosphorylation and podocyte injury through a caveolin-1-dependent mechanism.
- TRPC6 (Short transient receptor potential channel 6) [receptor] up-regulates the quantity of calcium(2+) (small molecule) by relocalization.
  Evidence (PMID 12032305; Homo sapiens): Members of the transient receptor potential channel (TRPC) family have been characterized as molecular substrates mediating receptor-activated cation influx
- Calcineurin (complex: PPP3R1, PPP3CA) up-regulates NFATC1 [nuclear factor] by dephosphorylation.
  Evidence (PMID 21880741; Homo sapiens): Calcineurin directly dephosphorylates nfat resulting in the nuclear import of nfat.
- PAX2 (Paired box protein Pax-2) [nuclear factor] up-regulates the activity of Urogenital_tract (phenotype) [nuclear factor] (indirect).
  Evidence (PMID 8575306; Mus musculus): Pax-2 is required for multiple steps during the differentiation of intermediate mesoderm. In addition, Pax-2 mouse mutants provide an animal model for human hereditary kidney diseases.
- calcium(2+) (small molecule) up-regulates Calcineurin (complex) by chemical activation.
  Evidence (PMID 22944199; Homo sapiens): Non-canonical Wnt/Ca2+ pathway has also been implicated in multiple functions including cell adhesion and cell movements during gastrulation. In this signaling cascade, binding of Wnt to the Fzd receptor leads to the release of intracellular Ca2+, a process which is mediated through heterotrimeric G proteins, PLC (phospholipase C) and CamKII (calcium-calmodulin-dependent kinae II) as well as PKC (protein kinase C). The increased intracellular Ca2+ concentration also activates the calcineurin phosphatase, leading to activation of the transcription factor NFAT (nuclear factor of activated T cell).
- NFATC1 (Nuclear factor of activated T-cells, cytoplasmic 1) [nuclear factor] increases the expression of PLAUR [extracellular] by transcriptional regulation.
  Evidence (PMID 23015147; Homo sapiens): Inducible podocyte-specific expression of constitutively active NFATc1 increased podocyte uPAR expression by binding to the Plaur gene promoter (encoding uPAR) in chromatin immunoprecipitation assays.

Genes: ACE, AGT, AGTR1, ITGB3, NFATC1, NPHS1, PAX2, PAXIP1, PLAUR, PPP3CA, PPP3R1, REN, TRPC6